Organism: Desulfitobacterium hafniense (strain Y51)

Member: Acyl carrier protein, gene acpP (DSY2659), UniProt Q24U44
  Location: Cytoplasm
  Function: Carrier of the growing fatty acid chain in fatty acid biosynthesis.
  Evidence for the pathway: by sequence model
Member: Beta-ketoacyl-[acyl-carrier-protein] synthase III, gene fabH (DSY2663), UniProt Q24U40, EC 2.3.1.180
  malonyl-[ACP] + acetyl-CoA + H(+) = 3-oxobutanoyl-[ACP] + CO2 + CoA [RHEA:12080]
  Location: Cytoplasm
  Function: Catalyzes the condensation reaction of fatty acid synthesis by the addition to an acyl acceptor of two carbons from malonyl-ACP. Catalyzes the first condensation reaction which initiates fatty acid synthesis and may therefore play a role in governing the total rate of fatty acid production. Possesses both acetoacetyl-ACP synthase and acetyl transacylase activities. Its substrate specificity determines the biosynthesis of branched-chain and/or straight-chain of fatty acids.
  Evidence for the pathway: by sequence model

Pathway: fatty acid biosynthesis (lipid metabolism) in Desulfitobacterium hafniense (strain Y51).
